# 4 2-Hydroxylamino-4,6-dinitrotoluene + Oxygen <=> 2 4,4',6,6'-Tetranitro-2,2'-azoxytoluene + 4 H2O
KEGG reaction R08038

[Equation]
4 2-Hydroxylamino-4,6-dinitrotoluene + Oxygen <=> 2 4,4',6,6'-Tetranitro-2,2'-azoxytoluene + 4 H2O

[Compounds]
H2O (C00001, H2O)
Oxygen (C00007, O2)
2-Hydroxylamino-4,6-dinitrotoluene (C16393, C7H7N3O5)
4,4',6,6'-Tetranitro-2,2'-azoxytoluene (C16411, C14H10N6O9)

[Substrate-product pairs]
2-Hydroxylamino-4,6-dinitrotoluene / 4,4',6,6'-Tetranitro-2,2'-azoxytoluene (RC02110)
2-Hydroxylamino-4,6-dinitrotoluene / 4,4',6,6'-Tetranitro-2,2'-azoxytoluene (RC02111)

[Pathways]
Nitrotoluene degradation (map00633)
